Triclosan
Xenopus laevis, Comparative Toxicogenomics Database, MeSH D014260

Triclosan results in increased expression of mRNA:
- THIBZ.S (PMID 35164063)

Interactions in context:
- Triclosan inhibits the reaction [[6-fluorotestosterone co-treated with Norgestrel] binds to and results in increased activity of AR.L protein] (PMID 33049310)
- Triclosan binds to and results in increased activity of ESR2.L protein (PMID 33049310)
- Triclosan inhibits the reaction [Triiodothyronine results in increased expression of THIBZ.S mRNA] (PMID 35164063)
- Triclosan binds to and results in increased activity of THRA.L protein (PMID 33049310)
